tert-butyl 1-methyl-2-propynyl ether
Rattus norvegicus, Comparative Toxicogenomics Database, MeSH C493248

Tert-butyl 1-methyl-2-propynyl ether results in decreased activity of protein:
- Cyp2b1 (PMID 15178696)
